Drug: Althiazide (USAN)
KEGG drug D02838
Also called: Altizide (INN)

## Properties
Formula: C11H14ClN3O4S3
Exact mass: 382.9835
Mol weight: 383.90

## Efficacy
Antihypertensive

## Class
Cardiovascular agent
DG03231  Antihypertensive
DG01749  Thiazide diuretic
DG01690  Sulfonamide diuretic
DG01749  Thiazide diuretic

## Classification
Drug groups > Cardiovascular agent > DG03231  Antihypertensive > DG01749  Thiazide diuretic
Drug groups > Cardiovascular agent > DG01690  Sulfonamide diuretic > DG01749  Thiazide diuretic

## Comment
Thiazides

## Cross-references
CAS: 5588-16-9
PubChem: 17396995
LigandBox: D02838
NIKKAJI: J8.012H
